Organism: Pseudomonas syringae pv. syringae (strain B728a)

Sub-pathway: L-serine from 3-phospho-D-glycerate
Step 2 of 3: Phosphoserine aminotransferase, gene serC (Psyr_3646), UniProt Q4ZQ94, EC 2.6.1.52
  O-phospho-L-serine + 2-oxoglutarate = 3-phosphooxypyruvate + L-glutamate [RHEA:14329]
  4-(phosphooxy)-L-threonine + 2-oxoglutarate = (R)-3-hydroxy-2-oxo-4-phosphooxybutanoate + L-glutamate [RHEA:16573]
  Cofactors: pyridoxal 5'-phosphate
  Location: Cytoplasm
  Function: Catalyzes the reversible conversion of 3-phosphohydroxypyruvate to phosphoserine and of 3-hydroxy-2-oxo-4-phosphonooxybutanoate to phosphohydroxythreonine.
  Evidence for the pathway: by sequence model

Pathway: L-serine biosynthesis (amino-acid biosynthesis) in Pseudomonas syringae pv. syringae (strain B728a).
